Organisms with evidence: Paracoccus laeviglucosivorans, Escherichia coli str. K-12 substr. MG1655, Saccharolobus solfataricus P2
Source: MetaCyc
The source copy stores no step order; order and directions below are inferred from shared metabolites.

Reactions in order:
1. L-glucopyranose + NAD+ => L-glucono-1,5-lactone + NADH + H+ (EC 1.1.1.-)
   enzyme: L-glucose 1-dehydrogenase (NAD+) [Paracoccus laeviglucosivorans], encoded by lgdA
2. L-glucono-1,5-lactone + H2O => L-gluconate + H+ (spontaneous)
3. L-gluconate + NAD+ => 5-dehydro-L-gluconate + NADH + H+ (EC 1.1.1.-)
   enzyme: L-gluconate 5-dehydrogenase, gene not recorded
   enzyme: L-gluconate 5-dehydrogenase [Paracoccus laeviglucosivorans], encoded by lgnH
4. 5-dehydro-L-gluconate + NADPH + H+ => D-idonate + NADP+ (EC 1.1.1.-)
   enzyme: D-idonate 5-dehydrogenase, gene not recorded
   enzyme: D-idonate 5-dehydrogenase [Paracoccus laeviglucosivorans], encoded by lgnI
5. D-idonate => 2-dehydro-3-deoxy-D-galactonate + H2O (EC 4.2.1.-)
   enzyme: D-idonate dehydratase, gene not recorded
   enzyme: D-idonate dehydratase [Paracoccus laeviglucosivorans], encoded by lgnE
6. 2-dehydro-3-deoxy-D-galactonate + ATP => H+ + 2-dehydro-3-deoxy-D-galactonate 6-phosphate + ADP (EC 2.7.1.178, 2.7.1.58)
   enzyme: 2-dehydro-3-deoxygalactonokinase [Escherichia coli], encoded by dgoK (b3693); located in cytosol
   enzyme: 2-dehydro-3-deoxygalactonokinase, gene not recorded
   enzyme: 2-dehydro-3-deoxygalactonokinase [Sulfolobus solfataricus], encoded by kdgK (SSO3195); cofactors: Mg2+
   enzyme: 2-dehydro-3-deoxygalactonokinase [Paracoccus laeviglucosivorans], encoded by lgnF
7. 2-dehydro-3-deoxy-D-galactonate 6-phosphate <=> D-glyceraldehyde 3-phosphate + pyruvate (EC 4.1.2.55, 4.1.2.21)
   enzyme: 2-dehydro-3-deoxy-6-phosphogalactonate aldolase, gene not recorded
   enzyme: 2-dehydro-3-deoxy-6-phosphogalactonate aldolase [Escherichia coli], encoded by dgoA (b4477); located in cytosol
   enzyme: 2-dehydro-3-deoxy-6-phosphogalactonate aldolase [Paracoccus laeviglucosivorans], encoded by lgnG

Genes (9): lgdA, lgnH, lgnI, lgnE, dgoK, kdgK, lgnF, dgoA, lgnG

This is the pathway L-glucose degradation

Identifier: PWY-7130
Pathway class: Sugar Degradation
Expected taxonomic range: Bacteria
